A compound

[Properties]
Formula: C16H26O7
Exact mass: 330.1679
Mol weight: 330.37

[Reactions]
(3S)-3-Hydroxycyclocitral <=> this compound (R12136)
this compound <=> Safranal (R12137)

[Pathways]
Biosynthesis of various plant secondary metabolites (map00999)

[Classification]
Phytochemical compounds > Terpenoids > Carotenoids and apocarotenoids > Apocarotenoids

Name of this compound: Picrocrocin
KEGG compound C17055

[Cross-references]
CAS: 138-55-6
PubChem: 96023533
ChEBI: 53168
KNApSAcK: C00043821
J-GLOBAL: J5.635I
